Drug: Azumolene sodium (USAN)
KEGG drug D03041

Properties:
  Formula: C13H8BrN4O3. 2H2O. Na
  Exact mass: 405.9889
  Mol weight: 407.15

Efficacy:
  Skeletal muscle relaxant

Cross-references:
  CAS: 91524-18-4
  PubChem: 17397196
  LigandBox: D03041
